Causal activity model. Organism: Mus musculus.

1. activity of Mecp2 [direct assay, mutant phenotype: PMID 30560934]
   part of: neuron differentiation [PMID 30560934]

2. activity of Mecp2 [direct assay: PMID 30560934]
   part of: gene expression (input Adam10; input Gm28836) [PMID 30560934]

3. activity of Mecp2 [direct assay: PMID 30560934]
   part of: Notch signaling pathway [PMID 30560934]

4. activity of Gm28836 [direct assay: PMID 30560934]
   part of: gene expression (input Adam10) [PMID 30560934]

5. activity of Gm28836 [direct assay: PMID 30560934]
   part of: neuron differentiation [PMID 30560934]

6. activity of Mecp2 [mutant phenotype: PMID 30560934]
   part of: gene expression [PMID 30560934]

Gene products: Adam10, Gm28836, Mecp2

Model: PMID:30560934 mouse